Relations between molecules in a Homo sapiens pathway from Biofactoid.
The pairs below are inferred automatically from reactions and complexes. Any citations are for those, not for the pair itself.

- TIRAP controls phosphorylation of AKT1.
- IRF5 controls expression of IFNB1, IL12A.
- MYD88 interacts with TIRAP [PMID 11544529, 17258210, 17583698, 18221795, 20048342, 21334391 and 3 more]; TLR8 [PMID 16482509].

Genes (7): AKT1, IFNB1, IL12A, IRF5, MYD88, TIRAP, TLR8

Pathway: TIRAP/Mal Positively Regulates TLR8-Mediated Signaling via IRF5 in Human Cells.